Ortholog: hydroxylamine dehydrogenase
KEGG ortholog K10535
Symbol: hao
EC: 1.7.2.6

Reactions catalysed
  Hydroxylamine + H2O + 4 Ferricytochrome c <=> Nitrite + 4 Ferrocytochrome c + 5 H+ (R10164)

Pathways
  Nitrogen metabolism (map00910)
  Metabolic pathways (map01100)
  Microbial metabolism in diverse environments (map01120)
  Nitrogen cycle (map01310)

Modules
  Nitrification, ammonia => nitrite (M00528)
  Complete nitrification, comammox, ammonia => nitrite => nitrate (M00804)
  Nitrogen cycle (M01069)

Functional classification
  Enzymes > 1. Oxidoreductases > 1.7  Acting on other nitrogenous compounds as donors > 1.7.2  With a cytochrome as acceptor > 1.7.2.6  hydroxylamine dehydrogenase

Cross-references
  GO: 0047991

References
  Hommes NG et al. Transcript analysis of multiple copies of amo (encoding ammonia monooxygenase) and hao (encoding hydroxylamine oxidoreductase) in Nitrosomonas europaea. J Bacteriol 183:1096-100 (2001) doi:10.1128/JB.183.3.1096-1100.2001
